SUCLA2: pathway-derived functional interactions
Reactome functional interaction network. Organism: Homo sapiens.

- SUCLA2 is functionally linked, without direction, to [same complex] SUCLG1.